Neuropeptide GPCRs in C. elegans.
Neuropeptide GPCRs in C. elegans. Lotte Frooninckx, et al. Front Endocrinol (Lausanne). 2012;3:167. PMC3527849, Figure 1

The classical G protein signaling pathway (L, ligand; CM, cell membrane; GDP, guanosine diphosphate; GTP, guanosine triphosphate; AC, adenylate cyclase; cAMP, cyclic adenosine monophosphate; ATP, adenosine triphosphate; PKA, protein kinase A; PLCβ, phospholipase Cβ; PIP2, phosphatidylinositol 4,5-bisphosphate; DAG, diacylglycerol; IP3, inositol-1,4,5-trisphosphate; ER, endoplasmatic reticulum; PKC, protein kinase C; GEF, guanine nucleotide exchange factor).
